RHEA:28294: (-)-beta-caryophyllene synthase

Enzyme classification: EC 4.2.3.57, (-)-beta-caryophyllene synthase
Equation: (2E,6E)-farnesyl diphosphate = (-)-(E)-beta-caryophyllene + diphosphate
Left side:
- (2E,6E)-farnesyl diphosphate [2-trans,6-trans-farnesyl diphosphate(3−)]: CHEBI:175763; formula C15H25O7P2, charge -3; SMILES CC(C)=CCC/C(C)=C/CC/C(C)=C/COP(=O)([O-])OP(=O)([O-])[O-]
Right side:
- (-)-(E)-beta-caryophyllene [(−)-β-caryophyllene]: CHEBI:10357; formula C15H24, charge 0; SMILES C=C1CC/C=C(\C)CC[C@@H]2[C@@H]1CC2(C)C
- diphosphate [diphosphate(3−)]: CHEBI:33019; formula HO7P2, charge -3; SMILES O=P([O-])([O-])OP(=O)([O-])O
Reaction SMILES (left to right): CC(C)=CCC/C(C)=C/CC/C(C)=C/COP(=O)([O-])OP(=O)([O-])[O-]>>[H][C@@]12CC/C(C)=C/CCC(=C)[C@@]1([H])CC2(C)C.O=P([O-])([O-])OP(=O)([O-])O
Status: approved, chemically balanced.
Gene Ontology function: GO:0080016 (-)-E-beta-caryophyllene synthase activity
Cross-references: MetaCyc RXN-8414; KEGG R08541

Enzymes curated in Swiss-Prot (22 proteins, 17 organisms):
- Arabidopsis thaliana (Mouse-ear cress): TPS21, Alpha-humulene/(-)-(E)-beta-caryophyllene synthase (Q84UU4; physiological direction left-to-right; experimental; PMID:15918888)
- Artemisia annua (Sweet wormwood): QHS1, Beta-caryophyllene synthase (Q8SA63; experimental; PMID:12409018)
- Badhamia polycephala (Many-headed slime mold) (Physarum polycephalum): TPS4, Terpene synthase 4 (P9WEY4; physiological direction left-to-right; experimental; PMID:31839833); TPS1, Terpene synthase 1 (P9WEY7; physiological direction left-to-right; experimental; PMID:31839833)
- Cannabis sativa (Hemp) (Marijuana): TPS9FN, Beta-caryophyllene synthase TPS9FN (A0A7J6HK32; physiological direction left-to-right; experimental; PMID:28355238)
- Dictyostelium purpureum (Slime mold): TPS2, Terpene synthase 2 (F0ZL92; physiological direction left-to-right; experimental; PMID:30254228)
- Lavandula angustifolia (Lavender): CARS, Beta-caryophyllene synthase (U3LVZ7; physiological direction left-to-right; experimental; PMID:24078339)
- Matricaria chamomilla var. recutita (German chamomile) (Chamomilla recutita): (-)-beta-caryophyllene synthase (I6RAQ6; experimental; PMID:22682202)
- Origanum vulgare (Wild marjoram): TPS6, (E)-beta-caryophyllene synthase (E2E2N4; physiological direction left-to-right; experimental; PMID:20419468); TPS6, (E)-beta-caryophyllene synthase (E2E2N5; physiological direction left-to-right; experimental; PMID:20419468)
- Piper nigrum (Black pepper): TPS1, Terpene synthase 1 (A0A1V0E492; physiological direction left-to-right; experimental; PMID:29248443)
- Psilocybe cubensis (Psychedelic mushroom) (Stropharia cubensis): cubC, Sesquiterpene synthase cubC (A0A8H7XP09; physiological direction left-to-right; experimental; PMID:40318115)
- Saccharothrix espanaensis (strain ATCC 51144 / DSM 44229 / JCM 9112 / NBRC 15066 / NRRL 15764): ptlA, (-)-beta-caryophyllene synthase ((2E,6E)-farnesyl diphosphate cyclizing) (K0K750; experimental; PMID:27829890)
- Solanum habrochaites (Wild tomato) (Lycopersicon hirsutum): TPS12, Sesquiterpene synthase 12 (G8H5M8; physiological direction left-to-right; experimental; PMID:21818683)
- Solanum lycopersicum (Tomato) (Lycopersicon esculentum): TPS12, Sesquiterpene synthase 12 (D5KXD2; physiological direction left-to-right; experimental; PMID:20431087, PMID:21813655, PMID:21818683)
- Tanacetum parthenium (Feverfew) (Matricaria parthenium): CarS, E-beta-caryophyllene synthase (F8UL81; physiological direction left-to-right; experimental; PMID:21620424)
- Trichoderma atroviride (Hypocrea atroviridis): tatc6, Terpene cyclase 6 (A0A5S9I252; physiological direction left-to-right; experimental; PMID:31418991)
- Xanthium strumarium (Rough cocklebur): TPS1, Sesquiterpene synthase TPS1 (A0A142BX70; physiological direction left-to-right; experimental; PMID:26858282)
- Zea mays (Maize): TPS23, (E)-beta-caryophyllene synthase (A0A3L6G998; physiological direction left-to-right; by similarity); TPS23, (E)-beta-caryophyllene synthase (B2C4D0; physiological direction left-to-right; experimental; PMID:18296628); TPS8, Alpha-copaene synthase (Q29VN3; physiological direction left-to-right; experimental; PMID:21607717); TPS10, (E)-beta-farnesene synthase (Q2NM15; physiological direction left-to-right; experimental; PMID:16418295)

Literature: PMID:31418991, PMID:12409018
